Hnrnpl (MGI:MGI:104816)
Organism: Mus musculus
Type: Gene Ontology causal activity model

Annotated activities:
- Hnrnpl has protein binding; input Pcbp2 [physical interaction: PMID 8871564]
Other statements:
- Hnrnpl (located in nucleus) [sequence orthology: PMID 15798186]
- Hnrnpl (located in pronucleus) [direct assay: PMID 7768196]